INTS5: pathway-derived functional interactions
Reactome functional interaction network. Organism: Homo sapiens.

- INTS5 is acted on by [activation] PCF11, SSU72, SUPT4H1, SUPT5H.
- INTS5 is acted on by [catalysis, same complex, shared input] CCNK, CCNT1, CCNT2, CDK7, CDK9, GTF2A1, GTF2A2, GTF2B, GTF2E1, GTF2E2, GTF2F1, GTF2F2, POLR2A, POLR2B, POLR2C, POLR2D, POLR2E, POLR2F, POLR2G, POLR2H, POLR2I, POLR2J, POLR2K, POLR2L, POU2F1, POU2F2, RPAP2, RPRD1A, RPRD1B, RPRD2, SNAPC1, SNAPC2, SNAPC3, SNAPC4, SNAPC5, SP1, TAF11, TAF13, TAF5, TAF6, TAF8, TAF9, TBP, ZNF143.
- INTS5 is functionally linked, without direction, to [same complex, shared input] ELL, ELL2, ELL3, ICE1, ICE2, NCBP1, NCBP2, PHAX, SRRT, ZC3H8.
- INTS5 is functionally linked, without direction, to [same complex] INTS1, INTS10, INTS11, INTS12, INTS13, INTS14, INTS2, INTS3, INTS4, INTS6, INTS7, INTS8, INTS9, NABP1, NABP2.